A lipid-related gene of Rattus norvegicus (LIPID MAPS Proteome Database).

Summary: involved in the induction of cytochrome P4503A (CYP3A) [RGD, Feb 2006]
Function: Nuclear receptor that binds and is activated by a variety of endogenous and xenobiotic compounds. Transcription factor that activates the transcription of multiple genes involved in the metabolism and secretion of potentially harmful xenobiotics, endogenous compounds and drugs. Response to specific ligands is species-specific, due to differences in the ligand- binding domain. Activated by naturally occurring steroids, such as pregnenolone and progesterone. Binds to a response element in the promoters of the CYP3A4 and ABCB1/MDR1 genes (By similarity)
Similarity: Belongs to the nuclear hormone receptor family. NR1 subfamily
Similarity: Contains 1 nuclear receptor DNA-binding domain
Subcellular Location: Nucleus {ECO:0000255 PROSITE- ProRule:PRU00407}.
Subunit: Heterodimer with RXRA. Interacts with NCOA1 (By similarity)
Reactome pathways: Gene Expression; Generic Transcription Pathway; Nuclear Receptor transcription pathway
GO function: drug binding (ISS); ligand-activated sequence-specific DNA binding RNA polymerase II transcription factor activity (ISS); RNA polymerase II regulatory region sequence-specific DNA binding (IEA); RNA polymerase II transcription regulatory region sequence-specific DNA binding transcription factor activity involved in positive regulation of transcription (IEA); steroid hormone receptor activity (IEA); zinc ion binding (IEA)
GO process: drug export (ISS); exogenous drug catabolic process (ISS); negative regulation of transcription, DNA-templated (IEA); positive regulation of transcription, DNA-templated (ISS); xenobiotic metabolic process (ISS); xenobiotic transport (ISS)
GO component: nucleus (IEA)
Domains: Nuclear hormone receptor, ligand-binding; Nuclear hormone receptor, ligand-binding, core; Steroid hormone receptor; Zinc finger, NHR/GATA-type; Zinc finger, nuclear hormone receptor-type

This is Nr1i2, nuclear receptor subfamily 1, group I, member 2 (Rattus norvegicus).